EC 2.4.1.340: 1,2-beta-oligomannan phosphorylase

Class: Transferases (EC 2.-.-.-) > Glycosyltransferases (EC 2.4.-.-) > Hexosyltransferases (EC 2.4.1.-)
Reaction catalysed:
- [(1->2)-beta-D-mannosyl](n) + phosphate = [(1->2)-beta-D-mannosyl](n-1) + alpha-D-mannose 1-phosphate
Rhea reactions: [(1->2)-beta-D-mannosyl](n) + phosphate = [(1->2)-beta-D-mannosyl](n-1) + alpha-D-mannose 1-phosphate (RHEA:49408)
Comments:
- The enzyme, originally characterized from the thermophilic anaerobic bacterium Thermoanaerobacter sp. X514, catalyzes a reversible reaction.
- In the synthetic direction it produces oligosaccharides with a degree of polymerization (DP) of 3, 4 and 5.
- The phosphorolysis reaction proceeds to completion, although activity is highest when the substrate has at least three residues. cf. EC 2.4.1.339.
Pathways recorded on its proteins:
- Nucleotide-sugar biosynthesis; GDP-alpha-D-mannose biosynthesis (1)

Swiss-Prot proteins (1 in 1 organisms):
- Thermoanaerobacter sp. (strain X514): Teth514_1788 (B0K2C2)
